Caption: Cysteine transport and catabolism ensures cell functioning- new cues on metabolism based therapies. In a cyst(e)ine rich tumor microenvironment, cancer cells express high levels of cyst(e)ine transporters and the catabolism of cysteine is activated by the action of cystathionine β-synthase (CBS); cystathionine γ-lyase (CSE), or 3-mercapto-pyruvate sulfurtransferase (MST), which works together with cysteine aminotransferase (CAT). De novo synthesis of cysteine (transsulfuration pathway—TSP) will be diminished and the syntheses of serine (serine synthesis pathway—SSP) and glycine will supply the one-carbon metabolism (folate and methionine cycles), in order to support the synthesis of nucleotides and methyl groups, respectively, needed for cell proliferation and epigenetic regulation. Serine-derived glycine together with cysteine and glutamate constitute the glutathione molecule, crucial for the maintenance of the redox state needed for cellular metabolic functioning. Glutamate itself can be cysteine-derived, since α-ketoglutarate (α-KG) results from cysteine degradation and is directly converted into glutamate. Cysteine as a source of pyruvate contributes for biomass production, through the TCA cycle and the syntheses of FA and AA. Cysteine-derived pyruvate can be a substrate to produce glucose through gluconeogenesis, making a bridge between cysteine and glucose-dependent pathways, as phosphate pentose pathway (PPP). Electron donors generated in the metabolic pathways and cysteine-derived H2S contributes to oxidative phosphorylation and ATP production. The inhibition of cysteine uptake and catabolism will affect the metabolic pathways dependent on cysteine. TSP will be activated but without the uptake of cysteine, the ability to maintain the glutathione levels and reactive oxygen species (ROS) scavenging capacity will be decreased. The augment of the oxidative stress will induce DNA, membranes and mitochondria damages and endoplasmic reticulum (ER) stress. Ultimately cell injury and death will be triggered.
Paper: Cysteine as a Carbon Source, a Hot Spot in Cancer Cells Survival. Jacinta Serpa. Front Oncol. 2020;10:947. PMC7344258, F2
Pathway figure: Cysteine transport and catabolism ensures cell functioning- new cues on metabolism based therapies
